One subsystem of Herrgård2008_MetabolicNetwork_Yeast (BioModels MODEL0072364382), a genome-scale metabolic model of Saccharomyces cerevisiae: 35 reactions.

1. enolase
   D-Glycerate 2-phosphate <-> H2O + Phosphoenolpyruvate  (cytoplasm)
   Evidence: PMID 7520111

2. pyruvate kinase, EC 2.7.1.40
   ADP + H+ + Phosphoenolpyruvate <-> ATP + Pyruvate  (cytoplasm)
   Evidence: PMID 6185493

3. pyruvate kinase, EC 2.7.1.40
   ADP + H+ + Phosphoenolpyruvate <-> ATP + Pyruvate  (cytoplasm)
   Evidence: PMID 6185493

4. enolase
   D-Glycerate 2-phosphate <-> H2O + Phosphoenolpyruvate  (cytoplasm)
   Evidence: PMID 7520111

5. enolase, EC 4.2.1.11
   D-Glycerate 2-phosphate <-> H2O + Phosphoenolpyruvate  (cytoplasm)
   Evidence: PMID 7520111

6. enolase, EC 4.2.1.11
   D-Glycerate 2-phosphate <-> H2O + Phosphoenolpyruvate  (cytoplasm)
   Evidence: PMID 7520111

7. enolase, EC 4.2.1.11
   D-Glycerate 2-phosphate <-> H2O + Phosphoenolpyruvate  (cytoplasm)
   Evidence: PMID 7520111

8. D-Fructose 1-phosphate D-glyceraldehyde-3-phosphate-lyase, EC 4.1.2.13
   D-Fructose 1-phosphate <-> Dihydroxyacetone phosphate + D-Glyceraldehyde  (cytoplasm)

9. fructose-bisphosphate aldolase, EC 4.1.2.13
   D-Fructose 1,6-bisphosphate <-> Dihydroxyacetone phosphate + Glyceraldehyde 3-phosphate  (cytoplasm)
   Evidence: PMID 8435847

10. Sedoheptulose 1,7-bisphosphate D-glyceraldehyde-3-phosphate-lyase, EC 4.1.2.13
   Sedoheptulose 1,7-bisphosphate <-> Dihydroxyacetone phosphate + D-Erythrose 4-phosphate  (cytoplasm)

11. triose-phosphate isomerase, EC 5.3.1.1
   Dihydroxyacetone phosphate <-> Glyceraldehyde 3-phosphate  (cytoplasm)
   Evidence: PMID 6759603

12. glyceraldehyde-3-phosphate dehydrogenase, EC 1.2.1.12
   Glyceraldehyde 3-phosphate + Nicotinamide adenine dinucleotide + Phosphate <-> 3-Phospho-D-glyceroyl phosphate + H+ + Nicotinamide adenine dinucleotide - reduced  (cytoplasm)
   Evidence: PMID 3905788

13. Diphosphoglyceromutase, EC 5.4.2.1
   3-Phospho-D-glyceroyl phosphate <-> 2,3-Disphospho-D-glycerate + H+  (cytoplasm)
   Evidence: PMID 6313356

14. phosphoglycerate kinase, EC 2.7.2.3
   3-Phospho-D-glycerate + ATP <-> 3-Phospho-D-glyceroyl phosphate + ADP  (cytoplasm)
   Evidence: PMID 6347186

15. glyceraldehyde-3-phosphate dehydrogenase, EC 1.2.1.12
   Glyceraldehyde 3-phosphate + Nicotinamide adenine dinucleotide + Phosphate <-> 3-Phospho-D-glyceroyl phosphate + H+ + Nicotinamide adenine dinucleotide - reduced  (cytoplasm)
   Evidence: PMID 3905788

16. glyceraldehyde-3-phosphate dehydrogenase, EC 1.2.1.12
   Glyceraldehyde 3-phosphate + Nicotinamide adenine dinucleotide + Phosphate <-> 3-Phospho-D-glyceroyl phosphate + H+ + Nicotinamide adenine dinucleotide - reduced  (cytoplasm)
   Evidence: PMID 3905788

17. Glucokinase, EC 2.7.1.2
   ATP + D-Glucose <-> ADP + beta-D-glucose 6-phosphate + H+  (cytoplasm)
   Evidence: PMID 6357942

18. Glucose-6-phosphate isomerase, EC 5.3.1.9
   D-Glucose 6-phosphate <-> beta-D-glucose 6-phosphate  (cytoplasm)

19. Glucose-6-phosphate isomerase, EC 5.3.1.9
   beta-D-glucose 6-phosphate <-> D-Fructose 6-phosphate  (cytoplasm)

20. hexokinase (D-fructose:ATP), EC 2.7.1.1
   ATP + D-Fructose <-> ADP + D-Fructose 6-phosphate + H+  (cytoplasm)

21. phosphofructokinase, EC 2.7.1.11
   ATP + D-Fructose 6-phosphate <-> ADP + D-Fructose 1,6-bisphosphate + H+  (cytoplasm)
   Evidence: PMID 3007939

22. glucose-6-phosphate isomerase, EC 5.3.1.9
   D-Glucose 6-phosphate <-> D-Fructose 6-phosphate  (cytoplasm)
   Evidence: PMID 8435847

23. hexokinase (D-fructose:ATP), EC 2.7.1.1
   ATP + D-Fructose <-> ADP + D-Fructose 6-phosphate + H+  (cytoplasm)

24. hexokinase (D-glucose:ATP), EC 2.7.1.1
   ATP + D-Glucose <-> ADP + D-Glucose 6-phosphate + H+  (cytoplasm)
   Evidence: PMID 6394965

25. hexokinase (D-glucose:ATP), EC 2.7.1.1
   ATP + D-Glucose <-> ADP + D-Glucose 6-phosphate + H+  (cytoplasm)
   Evidence: PMID 6394965

26. hexokinase (D-glucose:ATP), EC 2.7.1.2
   ATP + D-Glucose <-> ADP + D-Glucose 6-phosphate + H+  (cytoplasm)
   Evidence: PMID 6394965

27. hexokinase (D-mannose:ATP), EC 2.7.1.1
   ATP + D-Mannose <-> ADP + H+ + D-Mannose 6-phosphate  (cytoplasm)

28. hexokinase (D-mannose:ATP), EC 2.7.1.1
   ATP + D-Mannose <-> ADP + H+ + D-Mannose 6-phosphate  (cytoplasm)

29. pyruvate dehydrogenase (dihydrolipoamide dehydrogenase), EC 1.2.4.2
   Dihydrolipoamide + Nicotinamide adenine dinucleotide <-> H+ + Lipoamide + Nicotinamide adenine dinucleotide - reduced  (mitochondrion)

30. pyruvate dehydrogenase, EC 1.2.4.1
   Coenzyme A + Nicotinamide adenine dinucleotide + Pyruvate <-> Acetyl-CoA + CO2 + Nicotinamide adenine dinucleotide - reduced  (mitochondrion)
   Evidence: PMID 8433986

31. Phosphofructokinase, EC 2.7.1.11
   ATP + D-Tagatose 6-phosphate <-> ADP + H+ + D-Tagatose 1,6-biphosphate  (cytoplasm)

32. phosphofructokinase (s7p), EC 2.7.1.11
   ATP + Sedoheptulose 7-phosphate <-> ADP + H+ + Sedoheptulose 1,7-bisphosphate  (cytoplasm)

33. phosphoglycerate mutase, EC 5.4.2.1
   D-Glycerate 2-phosphate <-> 3-Phospho-D-glycerate  (cytoplasm)
   Evidence: PMID 3033435

34. phosphoglycerate mutase, EC 5.4.2.1
   D-Glycerate 2-phosphate <-> 3-Phospho-D-glycerate  (cytoplasm)
   Evidence: PMID 3033435

35. phosphoglycerate mutase, EC 5.4.2.1
   D-Glycerate 2-phosphate <-> 3-Phospho-D-glycerate  (cytoplasm)
   Evidence: PMID 3033435

Subsystem: Glycolysis/Gluconeogenesis